Text mining of the figure suggests these Homo sapiens genes: NDUFA13, TRMT1, THUMPD2, RCL1, POLDIP3, SNRPB2, DENR, GTPBP4, DDX42, RUVBL1, NCBP2, FIP1L1, RPS3, EIF5B, U2AF2, NPM1, TCERG1, PRPF3, SNRPG, SSB, RAN, SNRPA, RBMX, PTBP1, SNRPD1, UBAP2L, YARS2, CPSF6, ILF3, KHDRBS1, EWSR1, EEF1E1, RBM12, FXR1, UBAP2, DYNC1H1, DYNLL1

Caption: Identification and characterization of the core HPARBP network. (A) Schematic representation of the study design, outlining the approaches employed to achieve the core HPARBP network. (B) PPI network comprising 42 HPARBPs, illustrating the interaction relationships among these RNA-binding proteins. (C) Topological analysis of the HPARBP PPI network via the cytoHubba MNC algorithm, revealing a core module of HPARBPs with key members highlighted in a greater degree of red, indicating their relative importance within the module. The oval shape denotes open-access eCLIP data availability from ENCODE for these members. (D) GO and KEGG functional enrichment analysis results of the core module. The size of the circle represents the number of genes involved, and the abscissa represents the significance of GO terms or KEGG pathways
Paper: The impact of an RNA-binding protein group on regulating the RSPO-LGR4/5-ZNRF3/RNF43 module and the immune microenvironment in hepatocellular carcinoma. Zhengyao Xie, et al. BMC Cancer. 2025;25(NA). PMC12012940, F1
Pathway figure: Identification and characterization of the core HPARBP network
